AcnR regulon
Mycobacterium leprae TN, RegPrecise 3

Biological process: Tricarboxylic acid cycle
Effector: Citrate
Regulator family: TetR
Regulog: AcnR - Mycobacteriaceae
Regulator type: Transcription factor
Size: 1 genes in 1 operons
Method: comparative genomics reconstruction; positions are relative to the first gene's start codon

Regulated operons:
Operon acnA
  Site: CAGGACAAGCGTACTG at -80 (score 5.8)
  acnA (ML1814): Aconitate hydratase (EC 4.2.1.3)
